Ovarian cancer ascites-mediated protection from TRAIL-induced apoptosis
Targeted ovarian cancer treatment: the TRAILs of resistance. Nadzeya Goncharenko Khaider, et al. Am J Cancer Res. 2012;2(1):75-92. PMC3236573, Figure 3

Model for ovarian cancer ascites-mediated protection from TRAIL-induced apoptosis. TRAIL binding to death receptors TRAIL-R1 and TRAIL-R2 results in death- inducing-signaling complex (DISC) formation, activation of procas-pase-8, Bid cleavage, release of cytochrome c from mitochondria, and caspase-9 and caspase-3 activation. Binding of ascites survival factors to avβ5 integrin leads to the phosphorylation of FAK and Akt. Akt activation up-regulates the levels of c-FLIP protein leading to inhibition of caspase-8. Ascites also activate the ERK pathway leading to up-regulation of the anti-apoptotic Mcl-1 protein.

Candidate Homo sapiens genes, from OCR of the figure and alias matching: FADD, BAX, BID
